SIGLEC16: pathway-derived functional interactions
Reactome functional interaction network. Organism: Homo sapiens.

- SIGLEC16 is functionally linked, without direction, to [same complex, shared input] TYROBP.